GABAA receptor α3 subunit
Class: ligand-gated ion channel
Family: GABAA receptors
Genes: human GABRA3; mouse Gabra3; rat Gabra3

Ligands:
Endogenous: 5α-pregnan-3α-ol-20-one (allosteric modulator, potentiation, non-selective; human)
Endogenous: Zn2+ (allosteric modulator, inhibition, non-selective; human)
Endogenous: tetrahydrodeoxycorticosterone (allosteric modulator, potentiation, non-selective; human)
Approved drug: alprazolam (allosteric modulator, positive, non-selective; pEC50 7.2; human; PMID 12408715)
Approved drug: clonazepam (allosteric modulator, positive, non-selective; pKi 8.7; human; PMID 2551039)
Approved drug: diazepam (allosteric modulator, positive, non-selective; pKi 7.8; human; PMID 2551039)
Approved drug: flumazenil (allosteric modulator, non-selective; pKi 9.0; human; Antagonist at α1 receptors, but allosteric modulator at other subtypes.; PMID 30275042, 20303942)
Approved drug: flunitrazepam (allosteric modulator, positive, non-selective; pKi 7.8; human; PMID 8632757)
Approved drug: triazolam (allosteric modulator, positive; pKi 8.8; human; PMID 10633039)
Approved drug: zolpidem (allosteric modulator, positive; pKi 5.7; human; PMID 8391122)
CGS8216 (agonist, inverse agonist, selective; pKi 9.9; human; PMID 10633039)
ZK93423 (agonist, full agonist; pKi 8.4; human; PMID 9651158)
[3H]muscimol (agonist, non-selective; human)
gaboxadol (agonist, non-selective; human)
isoguvacine (agonist, full agonist, non-selective; human)
isonipecotic acid (agonist, non-selective; human)
muscimol (agonist, full agonist, non-selective; human)
piperidine-4-sulphonic acid (agonist, full agonist, non-selective; human)
α3IA (allosteric modulator, selective; human; higher affinity, partially selective; PMID 30275042)
α5IA (allosteric modulator, inverse agonist, non-selective; human; PMID 30275042)
AZD7325 (allosteric modulator, positive; pKi 8.9; human)
DMCM (allosteric modulator, inverse agonist, non-selective; human; PMID 20303942)
L838417 (allosteric modulator, partial agonist, selective; human; partially selective; PMID 30275042)
MRK016 (allosteric modulator, inverse agonist, non-selective; human)
RO4938581 (allosteric modulator, inverse agonist, non-selective; human)
Ro15-4513 (allosteric modulator, inverse agonist, non-selective; human)
Ro19-4603 (allosteric modulator, inverse agonist, selective; human; higher affinity, partially selective)
TP003 (allosteric modulator, partial agonist, selective; human; high efficacy, partially selective; PMID 30275042)
TPA023 (allosteric modulator, partial agonist, selective; human; low efficacy, partially selective; PMID 30275042)
ZK93426 (allosteric modulator, antagonist, non-selective; human)
[11C]flumazenil (allosteric modulator, non-selective; human)
[18F]fluoroethylflumazenil (allosteric modulator, non-selective; human)
[3H]CGS8216 (allosteric modulator, mixed, non-selective; human; agonist and antagonist)
[3H]flunitrazepam (allosteric modulator, full agonist, non-selective; human)
bretazenil (allosteric modulator, full agonist, non-selective; human)
ocinaplon (allosteric modulator, partial agonist, non-selective; human)
[3H]gabazine (antagonist, non-selective; human)
bicuculline (antagonist; human)
gabazine (antagonist; human)
TBPS (channel blocker, non-selective; human)
[35S]TBPS (channel blocker, non-selective; human)
picrotoxin (channel blocker, non-selective; human)